EC 4.2.3.223: bonnadiene synthase

Class: Lyases (EC 4.-.-.-) > Carbon-oxygen lyases (EC 4.2.-.-) > Acting on phosphates (EC 4.2.3.-)
Reaction catalysed:
- (2E,6E,10E)-geranylgeranyl diphosphate = bonnadiene + diphosphate
Rhea reactions: (2E,6E,10E)-geranylgeranyl diphosphate = bonnadiene + diphosphate (RHEA:78979)
Comments:
- A diterpene synthase isolated from the bacterium Allokutzneria albata.
Cofactors recorded on its proteins: Mg(2+) (1)
Pathways recorded on its proteins:
- Secondary metabolite biosynthesis; terpenoid biosynthesis (1)

Swiss-Prot proteins (1 in 1 organisms):
- Allokutzneria albata (Kibdelosporangium albatum): SAMN04489726_2557 (A0A1G9UQQ0)
